yeast-GEM: Folate biosynthesis
Organism: Saccharomyces cerevisiae S288C
15 reactions and 11 genes.

- chorismate + L-glutamine → 4-amino-4-deoxychorismate + L-glutamate in the cytoplasm. 4-amino-4-deoxychorismate synthase (EC 2.6.1.85), encoded by ABZ1.
- 4-amino-4-deoxychorismate → 4-aminobenzoate + H+ + pyruvate in the cytoplasm. 4-aminobenzoate synthase (EC 4.1.3.38), encoded by ABZ2.
- 7,8-dihydropteroate + ATP + L-glutamate → ADP + dihydrofolic acid + H+ + phosphate in the cytoplasm. dihydrofolate synthase (EC 6.3.2.12), encoded by FOL3. PMID 11731153. MetaNetX ID curated (PR #220)
- dihydrofolic acid + H+ + NADPH → NADP(+) + THF in the cytoplasm. dihydrofolate reductase (EC 1.5.1.3), encoded by DFR1.
- ATP + L-glutamate + THF ⇌ 5,6,7,8-tetrahydrofolyl-L-glutamic acid + ADP + H+ + phosphate in the cytoplasm. tetrahydrofolate:L-glutamate gamma-ligase (ADP-forming) (EC 6.3.2.17), encoded by RMA1 or MET7. PMID 10799479, 21190580. MetaNetX ID curated (PR #220)
- dihydrofolic acid + H+ + NADPH → NADP(+) + THF in the mitochondrion. dihydrofolate reductase (EC 1.5.1.3), encoded by DFR1.
- 7,8-dihydroneopterin → 2-amino-6-(hydroxymethyl)-7,8-dihydropteridin-4-ol + glycolaldehyde in the mitochondrion. dihydroneopterin aldolase (EC 2.5.1.15, 2.7.6.3, 4.1.2.25), encoded by FOL1.
- 2-amino-6-(hydroxymethyl)-7,8-dihydropteridin-4-ol + ATP → (2-amino-4-hydroxy-7,8-dihydropteridin-6-yl)methyl trihydrogen diphosphate + AMP + H+ in the mitochondrion. 2-amino-4-hydroxy-6-hydroxymethyldihydropteridine diphosphokinase (EC 2.5.1.15, 2.7.6.3, 4.1.2.25), encoded by FOL1.
- (2-amino-4-hydroxy-7,8-dihydropteridin-6-yl)methyl trihydrogen diphosphate + 4-aminobenzoate → 7,8-dihydropteroate + diphosphate in the mitochondrion. dihydropteroate synthase (EC 2.5.1.15, 2.7.6.3, 4.1.2.25), encoded by FOL1. MetaNetX ID curated (PR #220)
- 2-amino-6-(hydroxymethyl)-7,8-dihydropteridin-4-ol + 4-aminobenzoate → 7,8-dihydropteroate + H2O in the mitochondrion. dihydropteroate synthase (EC 2.5.1.15, 2.7.6.3, 4.1.2.25), encoded by FOL1. MetaNetX ID curated (PR #220)
- GTP + H2O → 7,8-dihydroneopterin 3'-triphosphate + formate + H+ in the cytoplasm. GTP cyclohydrolase I (EC 3.5.4.16), encoded by FOL2.
- 7,8-dihydroneopterin 3'-triphosphate + 3 H2O → 7,8-dihydroneopterin + 2 H+ + 3 phosphate in the cytoplasm. alkaline phosphatase (dihydroneopterin) (EC 3.1.3.1, 3.1.3.54, 3.1.7.6), encoded by PHO8. MetaNetX ID curated (PR #220)
- 7,8-dihydroneopterin 3'-triphosphate + H2O → 7,8-dihydroneopterin 3'-phosphate + diphosphate + H+ in the cytoplasm. dihydroneopterin triphosphate pyrophosphatase, no gene assigned.
- 7,8-dihydroneopterin 3'-phosphate + H2O → 7,8-dihydroneopterin + phosphate in the cytoplasm. dihydroneopterin monophosphate dephosphorylase (EC 3.6.-.-), encoded by GET3. MetaNetX ID curated (PR #220)
- 4a-Hydroxytetrahydrobiopterin ⇌ H2O + Dihydrobiopterin in the mitochondrion. 4a-hydroxytetrahydrobiopterin hydro-lyase (EC 4.2.1.96), encoded by MCO14. added after new annotation (PR #142) | MetaNetX ID curated (PR #220)